Glycan: (Gal)2 (Glc)1 (GlcNAc)1 (LFuc)1 (S)2 (Cer)1
KEGG glycan G10315

[Properties]
  Mass: 995.9 (Cer)
  Composition: (Gal)2 (Glc)1 (GlcNAc)1 (LFuc)1 (S)2 (Cer)1

[Cross-references]
  CCSD
  GlyTouCan: G42078GL
  JCGGDB: JCGG-STR015288
